Organism: Escherichia coli K-12 MG1655
EC: 2.7.7.41
Location: Cell inner membrane; Multi-pass membrane protein
General function: Involved in transferase activity, transferring phosphorus-containing groups
Specific function: CTP + phosphatidate = diphosphate + CDP- diacylglycerol

Pathways:
phospholipid biosynthesis CL(15:0cyclo/15:0cyclo/15:0cyclo/18:1(9Z)) (PW001064); phospholipid biosynthesis CL(15:0cyclo/15:0cyclo/15:0cyclo/19:0cycv8c) (PW001065); phospholipid biosynthesis CL(15:0cyclo/15:0cyclo/18:1(9Z)/15:0cyclo) (PW001082); phospholipid biosynthesis (CDP-DG(16:0/15:0)) (PW001745); phospholipid biosynthesis (CDP-DG(16:1(9Z)/15:0)) (PW001757); phospholipid biosynthesis (CDP-DG(18:0/10:0)) (PW001761); phospholipid biosynthesis (CDP-DG(18:0/12:0)) (PW001762); phospholipid biosynthesis (CDP-DG(18:0/15:0) (PW001766); phospholipid biosynthesis (CDP-DG(18:0/19:1(9Z))) (PW001776); phospholipid biosynthesis (CDP-DG(18:1(9Z)/15:0)) (PW001782); phospholipid biosynthesis (CDP-DG(18:1(9Z)/19:1(9Z))) (PW001785); phospholipid biosynthesis (CDP-DG(19:1(9Z)/14:0)) (PW001788); phospholipid biosynthesis (CDP-DG(19:1(9Z)/16:0)) (PW001790); phospholipid biosynthesis (CDP-DG(19:1(9Z)/18:0)) (PW001791); phospholipid biosynthesis (CDP-DG(19:1(9Z)/19:1(9Z))) (PW001792); phospholipid biosynthesis (CL(10:0(3-OH)/10:0/10:0(3-OH)/10:0)) (PW001899); phospholipid biosynthesis (CL(10:0(3-OH)/12:0(3-OH)/10:0(3-OH)/12:0(3-OH))) (PW001900); phospholipid biosynthesis (CL(10:0(3-OH)/12:0/10:0(3-OH)/12:0)) (PW001901); phospholipid biosynthesis (CL(10:0(3-OH)/15:0cyclo/10:0(3-OH)/15:0cyclo)) (PW001902); phospholipid biosynthesis (CL(10:0(3-OH)/16:0/10:0(3-OH)/16:0)) (PW001904); phospholipid biosynthesis (CL(10:0(3-OH)/16:1(9Z)/10:0(3-OH)/16:1(9Z))) (PW001903); phospholipid biosynthesis (CL(10:0(3-OH)/17:0cycw7c/10:0(3-OH)/17:0cycw7c)) (PW001906); phospholipid biosynthesis (CL(10:0(3-OH)/17:0cycw7c/14:0/14:0)) (PW001907); phospholipid biosynthesis (CL(10:0(3-OH)/19:0cycv8c/10:0(3-OH)/19:0cycv8c)) (PW001908); phospholipid biosynthesis (CL(10:0(3-OH)/19:iso/10:0(3-OH)/19:iso)) (PW001909); phospholipid biosynthesis (CL(10:0/10:0(3-OH)/10:0/10:0(3-OH))) (PW001910); phospholipid biosynthesis (CL(10:0/12:0(3-OH)/10:0/12:0(3-OH))) (PW001911); phospholipid biosynthesis (CL(10:0/17:0cycw7c/14:0/14:0)) (PW001912); phospholipid biosynthesis (CL(12:0(3-OH)/10:0(3-OH)/12:0(3-OH)/10:0(3-OH))) (PW001913); phospholipid biosynthesis (CL(12:0(3-OH)/10:0/12:0(3-OH)/10:0)) (PW001914); phospholipid biosynthesis (CL(12:0(3-OH)/12:0(3-OH)/12:0/12:0)) (PW001915); phospholipid biosynthesis (CL(12:0(3-OH)/12:0/12:0/12:0)) (PW001917); phospholipid biosynthesis (CL(12:0(3-OH)/14:0(3-OH)/12:0(3-OH)/14:0(3-OH))) (PW001918); phospholipid biosynthesis (CL(12:0(3-OH)/14:0/12:0(3-OH)/14:0)) (PW001919); phospholipid biosynthesis (CL(12:0(3-OH)/15:0/12:0(3-OH)/15:0)) (PW001920); phospholipid biosynthesis (CL(12:0(3-OH)/15:0cyclo/12:0(3-OH)/15:0cyclo)) (PW001921); phospholipid biosynthesis (CL(12:0(3-OH)/17:0cycw7c/12:0(3-OH)/17:0cycw7c)) (PW001922); phospholipid biosynthesis (CL(12:0(3-OH)/17:0cycw7c/12:0/12:0)) (PW001923); phospholipid biosynthesis (CL(12:0(3-OH)/18:1(9Z)/12:0(3-OH)/18:1(9Z))) (PW001924); phospholipid biosynthesis (CL(12:0(3-OH)/19:0cycv8c/12:0(3-OH)/19:0cycv8c)) (PW001925); phospholipid biosynthesis (CL(12:0(3-OH)/19:iso/12:0(3-OH)/19:iso)) (PW001926); phospholipid biosynthesis (CL(12:0/10:0(3-OH)/12:0/10:0(3-OH))) (PW001928); phospholipid biosynthesis (CL(12:0/12:0(3-OH)/12:0/12:0)) (PW001929); phospholipid biosynthesis (CL(12:0/12:0/12:0/12:0)) (PW001930); phospholipid biosynthesis (CL(12:0/14:0(3-OH)/12:0/14:0(3-OH))) (PW001931); phospholipid biosynthesis (CL(12:0/17:0cycw7c/12:0/12:0)) (PW001932); phospholipid biosynthesis (CL(12:0/19:iso/12:0/19:iso)) (PW001933); phospholipid biosynthesis (CL(14:0(3-OH)/12:0(3-OH)/14:0(3-OH)/12:0(3-OH))) (PW001934); phospholipid biosynthesis (CL(14:0(3-OH)/12:0/14:0(3-OH)/12:0)) (PW001935); phospholipid biosynthesis (CL(14:0(3-OH)/14:0(3-OH)/14:0/14:0)) (PW001936); phospholipid biosynthesis (CL(14:0(3-OH)/14:0/14:0/14:0)) (PW001937); phospholipid biosynthesis (CL(14:0(3-OH)/16:0/16:0/16:0)) (PW001938); phospholipid biosynthesis (CL(14:0(3-OH)/16:1(9Z)/14:0(3-OH)/16:1(9Z))) (PW001939); phospholipid biosynthesis (CL(14:0(3-OH)/16:1(9Z)/14:0/14:0)) (PW001940); phospholipid biosynthesis (CL(14:0(3-OH)/17:0cycw7c/14:0(3-OH)/17:0cycw7c)) (PW001941); phospholipid biosynthesis (CL(14:0(3-OH)/17:0cycw7c/14:0/14:0)) (PW001942); phospholipid biosynthesis (CL(14:0/12:0(3-OH)/14:0/12:0(3-OH))) (PW001943); phospholipid biosynthesis (CL(14:0/14:0(3-OH)/14:0/14:0)) (PW001944); phospholipid biosynthesis (CL(14:0/15:0cyclo/17:0cycw7c/14:0) (PW001030); phospholipid biosynthesis (CL(15:0/10:0(3-OH)/15:0/10:0(3-OH))) (PW001945); phospholipid biosynthesis (CL(15:0/12:0(3-OH)/15:0/12:0(3-OH))) (PW001946); phospholipid biosynthesis (CL(15:0/14:0(3-OH)/14:0/14:0)) (PW001947); phospholipid biosynthesis (CL(15:0cyclo/10:0(3-OH)/15:0cyclo/10:0(3-OH))) (PW001948); phospholipid biosynthesis (CL(15:0cyclo/15:0cyclo/15:0cyclo/15:0cyclo)) (PW002015); phospholipid biosynthesis (CL(15:0cyclo/15:0cyclo/18:1(9Z)/16:0)) (PW001713); phospholipid biosynthesis (CL(15:0cyclo/15:0cyclo/18:1(9Z)/16:0)) 1442599180 (PW002016); phospholipid biosynthesis (CL(15:0cyclo/15:0cyclo/19:0cycv8c/19:0cycv8c)) (PW001789); phospholipid biosynthesis (CL(15:0cyclo/16:0/19:0cycv8c/15:0cyclo)) (PW001114); phospholipid biosynthesis (CL(16:0/10:0(3-OH)/16:0/10:0(3-OH))) (PW001949); phospholipid biosynthesis (CL(16:0/12:0/12:0/12:0)) 2 (PW001952); phospholipid biosynthesis (CL(16:0/14:0(3-OH)/16:0/14:0(3-OH))) (PW001951); phospholipid biosynthesis (CL(16:0/16:0/16:0/16:0)) (PW002010); phospholipid biosynthesis (CL(16:1(9Z)/10:0/14:0/14:0)) (PW001954); phospholipid biosynthesis (CL(16:1(9Z)/12:0/12:0/12:0)) (PW001955); phospholipid biosynthesis (CL(16:1(9Z)/14:0(3-OH)/14:0/14:0)) (PW001957); phospholipid biosynthesis (CL(16:1(9Z)/14:0(3-OH)/16:1(9Z)/14:0(3-OH))) (PW001958); phospholipid biosynthesis (CL(16:1(9Z)/17:0cycw7c/14:0/17:0cycw7c)) (PW001959); phospholipid biosynthesis (CL(16:1(9Z)/18:1(9Z)/16:1(9Z)/14:0)) (PW001759); phospholipid biosynthesis (CL(16:1(9Z)/19:0/14:0/14:0)) (PW001960); phospholipid biosynthesis (CL(16:1(9Z)/19:0/16:0/16:0)) (PW001961); phospholipid biosynthesis (CL(16:1(9Z)/19:0/16:1(9Z)/19:0)) (PW001962); phospholipid biosynthesis (CL(16:1(9Z)/19:0cycv8c/16:1(9Z)/19:0cycv8c)) (PW002017); phospholipid biosynthesis (CL(17:0/16:1(9Z)/14:0/14:0)) (PW001963); phospholipid biosynthesis (CL(17:0/16:1(9Z)/16:0/16:0)) (PW001964); phospholipid biosynthesis (CL(17:0cycw7c/10:0(3-OH)/10:0/10:0)) (PW001965); phospholipid biosynthesis (CL(17:0cycw7c/10:0(3-OH)/14:0/14:0)) (PW001966); phospholipid biosynthesis (CL(17:0cycw7c/10:0(3-OH)/17:0cycw7c/10:0(3-OH))) (PW001967); phospholipid biosynthesis (CL(17:0cycw7c/10:0/14:0/14:0)) (PW001968); phospholipid biosynthesis (CL(17:0cycw7c/12:0(3-OH)/12:0/12:0)) (PW001969); phospholipid biosynthesis (CL(17:0cycw7c/12:0(3-OH)/17:0cycw7c/12:0(3-OH))) (PW001970); phospholipid biosynthesis (CL(17:0cycw7c/12:0/12:0/12:0)) (PW001972); phospholipid biosynthesis (CL(17:0cycw7c/16:1(9Z)/14:0/17:0cycw7c)) (PW001692); phospholipid biosynthesis (CL(17:0cycw7c/16:1(9Z)/16:1(9Z)/14:0)) (PW001694); phospholipid biosynthesis (CL(17:0cycw7c/16:1(9Z)/17:0cycw7c/14:0)) (PW001695); phospholipid biosynthesis (CL(17:0cycw7c/16:1(9Z)/17:0cycw7c/16:1(9Z))) (PW001696); phospholipid biosynthesis (CL(17:0cycw7c/16:1(9Z)/17:0cycw7c/17:0cycw7c)) (PW001697); phospholipid biosynthesis (CL(17:0cycw7c/16:1(9Z)/17:0cycw7c/18:1(9Z))) (PW001698); phospholipid biosynthesis (CL(17:0cycw7c/16:1(9Z)/17:0cycw7c/19:0cycv8c)) (PW001699); phospholipid biosynthesis (CL(17:0cycw7c/16:1(9Z)/18:1(9Z)/17:0cycw7c)) (PW001700); phospholipid biosynthesis (CL(17:0cycw7c/16:1(9Z)/19:0cycv8c/17:0cycw7c)) (PW001701); phospholipid biosynthesis (CL(17:0cycw7c/17:0cycw7c/14:0/15:0cyclo)) (PW001702); phospholipid biosynthesis (CL(17:0cycw7c/17:0cycw7c/14:0/16:0)) (PW001703); phospholipid biosynthesis (CL(17:0cycw7c/17:0cycw7c/14:0/16:1(9Z))) (PW001704); phospholipid biosynthesis (CL(17:0cycw7c/17:0cycw7c/14:0/17:0cycw7c)) (PW001705); phospholipid biosynthesis (CL(17:0cycw7c/17:0cycw7c/14:0/18:1(9Z))) (PW001706); phospholipid biosynthesis (CL(17:0cycw7c/17:0cycw7c/14:0/19:0cycv8c)) (PW001707); phospholipid biosynthesis (CL(17:0cycw7c/17:0cycw7c/17:0cycw7c/14:0)) (PW001708); phospholipid biosynthesis (CL(17:0cycw7c/17:0cycw7c/17:0cycw7c/17:0cycw7c)) (PW001709); phospholipid biosynthesis (CL(17:0cycw7c/18:1(9Z)/14:0/14:0)) (PW001710); phospholipid biosynthesis (CL(17:0cycw7c/18:1(9Z)/14:0/17:0cycw7c)) (PW001711); phospholipid biosynthesis (CL(17:0cycw7c/18:1(9Z)/14:0/18:1(9Z))) (PW001712); phospholipid biosynthesis (CL(17:0cycw7c/18:1(9Z)/17:0cycw7c/14:0)) (PW001464); phospholipid biosynthesis (CL(17:0cycw7c/18:1(9Z)/17:0cycw7c/17:0cycw7c)) (PW001465); phospholipid biosynthesis (CL(17:0cycw7c/18:1(9Z)/17:0cycw7c/18:1(9Z))) (PW001466); phospholipid biosynthesis (CL(17:0cycw7c/18:1(9Z)/17:0cycw7c/19:0cycv8c)) (PW001467); phospholipid biosynthesis (CL(17:0cycw7c/18:1(9Z)/18:1(9Z)/14:0)) (PW001473); phospholipid biosynthesis (CL(17:0cycw7c/18:1(9Z)/19:0cycv8c/17:0cycw7c)) (PW001474); phospholipid biosynthesis (CL(17:0cycw7c/19:0cycv8c/14:0/14:0)) (PW001475); phospholipid biosynthesis (CL(17:0cycw7c/19:0cycv8c/14:0/17:0cycw7c)) (PW001476); phospholipid biosynthesis (CL(17:0cycw7c/19:0cycv8c/14:0/19:0cycv8c)) (PW001482); phospholipid biosynthesis (CL(17:0cycw7c/19:0cycv8c/17:0cycw7c/14:0)) (PW001483); phospholipid biosynthesis (CL(17:0cycw7c/19:0cycv8c/17:0cycw7c/19:0cycv8c)) (PW001484); phospholipid biosynthesis (CL(17:0cycw7c/19:0cycv8c/19:0cycv8c/14:0)) (PW001485); phospholipid biosynthesis (CL(17:0cycw7c/19:iso/17:0cycw7c/19:iso)) (PW001973); phospholipid biosynthesis (CL(18:0/10:0/10:0/10:0)) (PW001974); phospholipid biosynthesis (CL(18:0/12:0/12:0/12:0)) (PW001975); phospholipid biosynthesis (CL(18:1(11Z)/10:0/10:0/10:0)) (PW001976); phospholipid biosynthesis (CL(18:1(11Z)/12:0/12:0/12:0)) (PW001977); phospholipid biosynthesis (CL(18:1(11Z)/17:0/14:0/14:0)) (PW001978); phospholipid biosynthesis (CL(18:1(11Z)/19:0/14:0/14:0)) (PW001979); phospholipid biosynthesis (CL(18:1(11Z)/19:0/18:1(11Z)/19:0)) (PW001980); phospholipid biosynthesis (CL(18:1(11Z)/19:0/19:0/19:0)) (PW001981); phospholipid biosynthesis (CL(18:1(9Z)/12:0(3-OH)/18:1(9Z)/12:0(3-OH))) (PW001982); phospholipid biosynthesis (CL(18:1(9Z)/14:0/14:0/14:0)) (PW001493); phospholipid biosynthesis (CL(18:1(9Z)/14:0/14:0/17:0cycw7c)) (PW001492); phospholipid biosynthesis (CL(18:1(9Z)/14:0/14:0/18:1(9Z))) (PW001494); phospholipid biosynthesis (CL(18:1(9Z)/14:0/14:0/19:0cycv8c)) (PW001495); phospholipid biosynthesis (CL(18:1(9Z)/14:0/17:0cycw7c/14:0)) (PW001498); phospholipid biosynthesis (CL(18:1(9Z)/14:0/17:0cycw7c/17:0cycw7c)) (PW001499); phospholipid biosynthesis (CL(18:1(9Z)/14:0/18:1(9Z)/14:0)) (PW001500); phospholipid biosynthesis (CL(18:1(9Z)/14:0/19:0cycv8c/14:0)) (PW001502); phospholipid biosynthesis (CL(18:1(9Z)/14:0/19:0cycv8c/19:0cycv8c) 2) (PW001781); phospholipid biosynthesis (CL(18:1(9Z)/14:0/19:0cycv8c/19:0cycv8c)) (PW001506); phospholipid biosynthesis (CL(18:1(9Z)/15:0cyclo/14:0/15:0cyclo) 5) (PW001717); phospholipid biosynthesis (CL(18:1(9Z)/15:0cyclo/14:0/15:0cyclo)) (PW001507); phospholipid biosynthesis (CL(18:1(9Z)/15:0cyclo/14:0/18:1(9Z))) (PW001514); phospholipid biosynthesis (CL(18:1(9Z)/15:0cyclo/15:0cyclo/14:0)) (PW001515); phospholipid biosynthesis (CL(18:1(9Z)/15:0cyclo/15:0cyclo/17:0cycw7c)) (PW001516); phospholipid biosynthesis (CL(18:1(9Z)/15:0cyclo/15:0cyclo/19:0cycv8c)) (PW001517); phospholipid biosynthesis (CL(18:1(9Z)/15:0cyclo/16:0/18:1(9Z))) (PW001518); phospholipid biosynthesis (CL(18:1(9Z)/15:0cyclo/16:1(9Z)/18:1(9Z))) (PW001519); phospholipid biosynthesis (CL(18:1(9Z)/15:0cyclo/17:0cycw7c/15:0cyclo)) (PW001527); phospholipid biosynthesis (CL(18:1(9Z)/15:0cyclo/17:0cycw7c/17:0cycw7c)) (PW001528); phospholipid biosynthesis (CL(18:1(9Z)/15:0cyclo/17:0cycw7c/18:1(9Z))) (PW001529); phospholipid biosynthesis (CL(18:1(9Z)/15:0cyclo/18:1(9Z)/14:0)) (PW001530); phospholipid biosynthesis (CL(18:1(9Z)/15:0cyclo/18:1(9Z)/15:0cyclo)) (PW001531); phospholipid biosynthesis (CL(18:1(9Z)/15:0cyclo/18:1(9Z)/16:0)) (PW001532); phospholipid biosynthesis (CL(18:1(9Z)/15:0cyclo/18:1(9Z)/16:1(9Z))) (PW001533); phospholipid biosynthesis (CL(18:1(9Z)/15:0cyclo/18:1(9Z)/17:0cycw7c)) (PW001534); phospholipid biosynthesis (CL(18:1(9Z)/15:0cyclo/18:1(9Z)/18:1(9Z))) (PW001540); phospholipid biosynthesis (CL(18:1(9Z)/15:0cyclo/18:1(9Z)/19:0cycv8c)) (PW001541); phospholipid biosynthesis (CL(18:1(9Z)/15:0cyclo/19:0cycv8c/15:0cyclo)) (PW001577); phospholipid biosynthesis (CL(18:1(9Z)/15:0cyclo/19:0cycv8c/18:1(9Z))) (PW001578); phospholipid biosynthesis (CL(18:1(9Z)/15:0cyclo/19:0cycv8c/19:0cycv8c)) (PW001579); phospholipid biosynthesis (CL(18:1(9Z)/16:0/14:0/14:0)) (PW001580); phospholipid biosynthesis (CL(18:1(9Z)/16:0/14:0/16:0)) (PW001581); phospholipid biosynthesis (CL(18:1(9Z)/16:0/14:0/18:1(9Z))) (PW001582); phospholipid biosynthesis (CL(18:1(9Z)/16:0/16:0/14:0)) (PW002011); phospholipid biosynthesis (CL(18:1(9Z)/16:0/16:0/17:0cycw7c)) (PW002012); phospholipid biosynthesis (CL(18:1(9Z)/16:0/16:0/19:0cycv8c) 2) (PW001783); phospholipid biosynthesis (CL(18:1(9Z)/16:0/16:0/19:0cycv8c)) (PW001583); phospholipid biosynthesis (CL(18:1(9Z)/16:0/16:1(9Z)/18:1(9Z))) (PW002013); phospholipid biosynthesis (CL(18:1(9Z)/16:0/17:0cycw7c/16:0)) (PW001584); phospholipid biosynthesis (CL(18:1(9Z)/16:0/17:0cycw7c/17:0cycw7c)) (PW001585); phospholipid biosynthesis (CL(18:1(9Z)/16:0/17:0cycw7c/18:1(9Z))) (PW001586); phospholipid biosynthesis (CL(18:1(9Z)/16:0/18:1(9Z)/14:0)) (PW001587); phospholipid biosynthesis (CL(18:1(9Z)/16:0/18:1(9Z)/16:0)) (PW001588); phospholipid biosynthesis (CL(18:1(9Z)/16:0/18:1(9Z)/16:1(9Z))) (PW001594); phospholipid biosynthesis (CL(18:1(9Z)/16:0/18:1(9Z)/17:0cycw7c)) (PW001595); phospholipid biosynthesis (CL(18:1(9Z)/16:0/18:1(9Z)/18:1(9Z))) (PW001596); phospholipid biosynthesis (CL(18:1(9Z)/16:0/18:1(9Z)/19:0cycv8c)) (PW001597); phospholipid biosynthesis (CL(18:1(9Z)/16:0/19:0cycv8c/16:0)) (PW001598); phospholipid biosynthesis (CL(18:1(9Z)/16:0/19:0cycv8c/18:1(9Z))) (PW001599); phospholipid biosynthesis (CL(18:1(9Z)/16:0/19:0cycv8c/19:0cycv8c)) (PW001600); phospholipid biosynthesis (CL(18:1(9Z)/16:1(9Z)/14:0/14:0)) (PW001601); phospholipid biosynthesis (CL(18:1(9Z)/16:1(9Z)/14:0/16:1(9Z))) (PW001607); phospholipid biosynthesis (CL(18:1(9Z)/16:1(9Z)/14:0/18:1(9Z))) (PW001608); phospholipid biosynthesis (CL(18:1(9Z)/16:1(9Z)/16:1(9Z)/14:0)) (PW001609); phospholipid biosynthesis (CL(18:1(9Z)/16:1(9Z)/16:1(9Z)/17:0cycw7c)) (PW001610); phospholipid biosynthesis (CL(18:1(9Z)/16:1(9Z)/16:1(9Z)/19:0cycv8c)) (PW001612); phospholipid biosynthesis (CL(18:1(9Z)/16:1(9Z)/17:0cycw7c/16:1(9Z))) (PW001613); phospholipid biosynthesis (CL(18:1(9Z)/16:1(9Z)/17:0cycw7c/17:0cycw7c)) (PW001618); phospholipid biosynthesis (CL(18:1(9Z)/16:1(9Z)/17:0cycw7c/18:1(9Z))) (PW001619); phospholipid biosynthesis (CL(18:1(9Z)/16:1(9Z)/18:1(9Z)/14:0)) (PW001620); phospholipid biosynthesis (CL(18:1(9Z)/16:1(9Z)/18:1(9Z)/16:1(9Z))) (PW001621); phospholipid biosynthesis (CL(18:1(9Z)/16:1(9Z)/18:1(9Z)/17:0cycw7c)) (PW002014); phospholipid biosynthesis (CL(18:1(9Z)/16:1(9Z)/18:1(9Z)/18:1(9Z))) (PW001622); phospholipid biosynthesis (CL(18:1(9Z)/16:1(9Z)/18:1(9Z)/19:0cycv8c)) (PW001623); phospholipid biosynthesis (CL(18:1(9Z)/16:1(9Z)/19:0cycv8c/16:1(9Z))) (PW001629); phospholipid biosynthesis (CL(18:1(9Z)/16:1(9Z)/19:0cycv8c/18:1(9Z)) 2) (PW001784); phospholipid biosynthesis (CL(18:1(9Z)/16:1(9Z)/19:0cycv8c/18:1(9Z))) (PW001630); phospholipid biosynthesis (CL(18:1(9Z)/16:1(9Z)/19:0cycv8c/19:0cycv8c)) (PW001632); phospholipid biosynthesis (CL(18:1(9Z)/17:0cycw7c/14:0/14:0)) (PW001633); phospholipid biosynthesis (CL(18:1(9Z)/17:0cycw7c/14:0/17:0cycw7c)) (PW001634); phospholipid biosynthesis (CL(18:1(9Z)/17:0cycw7c/14:0/18:1(9Z))) (PW001635); phospholipid biosynthesis (CL(18:1(9Z)/17:0cycw7c/17:0cycw7c/14:0)) (PW001638); phospholipid biosynthesis (CL(18:1(9Z)/17:0cycw7c/17:0cycw7c/17:0cycw7c)) (PW001640); phospholipid biosynthesis (CL(18:1(9Z)/17:0cycw7c/17:0cycw7c/18:1(9Z))) (PW001644); phospholipid biosynthesis (CL(18:1(9Z)/17:0cycw7c/17:0cycw7c/19:0cycv8c)) (PW001645); phospholipid biosynthesis (CL(18:1(9Z)/17:0cycw7c/18:1(9Z)/14:0)) (PW001646); phospholipid biosynthesis (CL(18:1(9Z)/17:0cycw7c/18:1(9Z)/17:0cycw7c)) (PW001647); phospholipid biosynthesis (CL(18:1(9Z)/17:0cycw7c/19:0cycv8c/17:0cycw7c)) (PW001648); phospholipid biosynthesis (CL(18:1(9Z)/18:1(9Z)/14:0/14:0)) (PW001649); phospholipid biosynthesis (CL(18:1(9Z)/18:1(9Z)/14:0/15:0cyclo)) (PW001664); phospholipid biosynthesis (CL(18:1(9Z)/18:1(9Z)/14:0/16:0)) (PW001665); phospholipid biosynthesis (CL(18:1(9Z)/18:1(9Z)/14:0/16:1(9Z))) (PW001666); phospholipid biosynthesis (CL(18:1(9Z)/18:1(9Z)/14:0/17:0cycw7c)) (PW001667); phospholipid biosynthesis (CL(18:1(9Z)/18:1(9Z)/14:0/18:1(9Z))) (PW001668); phospholipid biosynthesis (CL(18:1(9Z)/18:1(9Z)/14:0/19:0cycv8c)) (PW001669); phospholipid biosynthesis (CL(18:1(9Z)/18:1(9Z)/17:0cycw7c/14:0)) (PW001670); phospholipid biosynthesis (CL(18:1(9Z)/18:1(9Z)/17:0cycw7c/15:0cyclo)) (PW001671); phospholipid biosynthesis (CL(18:1(9Z)/18:1(9Z)/17:0cycw7c/16:0)) (PW001672); phospholipid biosynthesis (CL(18:1(9Z)/18:1(9Z)/17:0cycw7c/16:1(9Z))) (PW001673); phospholipid biosynthesis (CL(18:1(9Z)/18:1(9Z)/17:0cycw7c/17:0cycw7c)) (PW001679); phospholipid biosynthesis (CL(18:1(9Z)/18:1(9Z)/17:0cycw7c/18:1(9Z))) (PW001680); phospholipid biosynthesis (CL(18:1(9Z)/18:1(9Z)/17:0cycw7c/19:0cycv8c)) (PW001685); phospholipid biosynthesis (CL(18:1(9Z)/18:1(9Z)/18:1(9Z)/14:0)) (PW001686); phospholipid biosynthesis (CL(18:1(9Z)/18:1(9Z)/18:1(9Z)/17:0cycw7c)) (PW001687); phospholipid biosynthesis (CL(18:1(9Z)/18:1(9Z)/18:1(9Z)/19:0cycv8c)) (PW001026); phospholipid biosynthesis (CL(18:1(9Z)/18:1(9Z)/18:1(9Z)/19:0cycv8c)) 1440195714 (PW001034); phospholipid biosynthesis (CL(18:1(9Z)/18:1(9Z)/18:1(9Z)/19:0cycv8c)) 2 (PW001186); phospholipid biosynthesis (CL(18:1(9Z)/18:1(9Z)/19:0cycv8c/14:0)) (PW001688); phospholipid biosynthesis (CL(18:1(9Z)/18:1(9Z)/19:0cycv8c/15:0cyclo)) (PW001185); phospholipid biosynthesis (CL(18:1(9Z)/18:1(9Z)/19:0cycv8c/16:0)) (PW001194); phospholipid biosynthesis (CL(18:1(9Z)/18:1(9Z)/19:0cycv8c/16:0)) 1442332377 (PW001956); phospholipid biosynthesis (CL(18:1(9Z)/18:1(9Z)/19:0cycv8c/16:1(9Z)) (PW001212); phospholipid biosynthesis (CL(18:1(9Z)/18:1(9Z)/19:0cycv8c/17:0cycw7c)) (PW001210); phospholipid biosynthesis (CL(18:1(9Z)/19:0cycv8c/14:0/14:0)) (PW001211); phospholipid biosynthesis (CL(18:1(9Z)/19:0cycv8c/14:0/18:1(9Z))) (PW001233); phospholipid biosynthesis (CL(18:1(9Z)/19:0cycv8c/14:0/19:0cycv8c)) (PW001234); phospholipid biosynthesis (CL(18:1(9Z)/19:0cycv8c/17:0cycw7c/17:0cycw7c)) (PW001240); phospholipid biosynthesis (CL(18:1(9Z)/19:0cycv8c/17:0cycw7c/18:1(9Z))) (PW001241); phospholipid biosynthesis (CL(18:1(9Z)/19:0cycv8c/18:1(9Z)/14:0)) (PW001244); phospholipid biosynthesis (CL(18:1(9Z)/19:0cycv8c/18:1(9Z)/17:0cycw7c)) (PW001248); phospholipid biosynthesis (CL(18:1(9Z)/19:0cycv8c/19:0cycv8c/14:0)) (PW001249); phospholipid biosynthesis (CL(18:1/18:1/18:1/18:1)) (PW001027); phospholipid biosynthesis (CL(19:0/16:1(9Z)/14:0/14:0)) (PW001983); phospholipid biosynthesis (CL(19:0/16:1(9Z)/16:0/16:0)) (PW001984); phospholipid biosynthesis (CL(19:0/16:1(9Z)/19:0/16:1(9Z))) (PW001985); phospholipid biosynthesis (CL(19:0/18:1(11Z)/14:0/14:0)) (PW001986); phospholipid biosynthesis (CL(19:0/18:1(11Z)/19:0/18:1(11Z))) (PW001987); phospholipid biosynthesis (CL(19:0/18:1(11Z)/19:0/19:0)) (PW001988); phospholipid biosynthesis (CL(19:0cycv8c/10:0(3-OH)/10:0/10:0)) (PW001989); phospholipid biosynthesis (CL(19:0cycv8c/10:0(3-OH)/19:0cycv8c/10:0(3-OH))) (PW001991); phospholipid biosynthesis (CL(19:0cycv8c/12:0(3-OH)/12:0/12:0)) (PW001992); phospholipid biosynthesis (CL(19:0cycv8c/12:0(3-OH)/19:0cycv8c/12:0(3-OH))) (PW001993); phospholipid biosynthesis (CL(19:0cycv8c/14:0/14:0/17:0cycw7c)) (PW001251); phospholipid biosynthesis (CL(19:0cycv8c/14:0/14:0/19:0cycv8c)) (PW001253); phospholipid biosynthesis (CL(19:0cycv8c/14:0/17:0cycw7c/14:0)) (PW001262); phospholipid biosynthesis (CL(19:0cycv8c/14:0/17:0cycw7c/17:0cycw7c)) (PW001263); phospholipid biosynthesis (CL(19:0cycv8c/14:0/19:0cycv8c/14:0)) (PW001275); phospholipid biosynthesis (CL(19:0cycv8c/15:0cyclo/14:0/15:0cyclo)) (PW001276); phospholipid biosynthesis (CL(19:0cycv8c/15:0cyclo/14:0/19:0cycv8c)) (PW001291); phospholipid biosynthesis (CL(19:0cycv8c/15:0cyclo/15:0cyclo/14:0)) (PW001292); phospholipid biosynthesis (CL(19:0cycv8c/15:0cyclo/15:0cyclo/17:0cycw7c)) (PW001298); phospholipid biosynthesis (CL(19:0cycv8c/15:0cyclo/16:0/19:0cycv8c)) (PW001299); phospholipid biosynthesis (CL(19:0cycv8c/15:0cyclo/16:1(9Z)/19:0cycv8c)) (PW001300); phospholipid biosynthesis (CL(19:0cycv8c/15:0cyclo/17:0cycw7c/15:0cyclo)) (PW001301); phospholipid biosynthesis (CL(19:0cycv8c/15:0cyclo/17:0cycw7c/17:0cycw7c)) (PW001302); phospholipid biosynthesis (CL(19:0cycv8c/15:0cyclo/18:1(9Z)/19:0cycv8c)) (PW001304); phospholipid biosynthesis (CL(19:0cycv8c/15:0cyclo/19:0cycv8c/14:0)) (PW001309); phospholipid biosynthesis (CL(19:0cycv8c/15:0cyclo/19:0cycv8c/15:0cyclo)) (PW001310); phospholipid biosynthesis (CL(19:0cycv8c/15:0cyclo/19:0cycv8c/16:0)) (PW001316); phospholipid biosynthesis (CL(19:0cycv8c/15:0cyclo/19:0cycv8c/16:1(9Z))) (PW001317); phospholipid biosynthesis (CL(19:0cycv8c/15:0cyclo/19:0cycv8c/18:1(9Z))) (PW001318); phospholipid biosynthesis (CL(19:0cycv8c/15:0cyclo/19:0cycv8c/19:0cycv8c)) (PW001319); phospholipid biosynthesis (CL(19:0cycv8c/16:0/14:0/14:0)) (PW001320); phospholipid biosynthesis (CL(19:0cycv8c/16:0/14:0/16:0)) (PW001321); phospholipid biosynthesis (CL(19:0cycv8c/16:0/14:0/19:0cycv8c)) (PW001322); phospholipid biosynthesis (CL(19:0cycv8c/16:0/16:0/14:0)) (PW001323)

Protein: Phosphatidate cytidylyltransferase (cdsA, b0175, UniProt P0ABG1); also called CDP-DAG synthase, CDP-DG synthase, CDP-diacylglycerol synthase, CDS, CDP-diglyceride pyrophosphorylase, CDP-diglyceride synthase, CTP:phosphatidate cytidylyltransferase (part 1 of 3)